Organism: Homo sapiens
Source: DisGeNet, disease

Members (3):
NRF1, PPARGC1A, TFAM

Category: Bowen's Disease